Reaction: Cinchonidine (MNXM1371770) + Cinchonine (MNXM1371772) + NADP(+) (MNXM5) = 2 Cinchoninone (MNXM2991) + NADPH (MNXM738702)
Not balanced or not checked.

The same reaction in each source database:
- ModelSEED: NADPH + 3 H+ + 2 Cinchoninone = NADP + Cinchonine + Cinchonidine

Names: RXN-9211.c

Source identifiers: ModelSEED rxn25454
MetaNetX MNXR177450
